YTA7 (SGD:S000003502)
GO-CAM causal activity model. Organism: Saccharomyces cerevisiae S288C.

Annotated activities:
- YTA7 has ATP hydrolysis activity [PMID 32079723]
- YTA7 has chromatin binding [PMID 19581291]
- YTA7 has histone binding [PMID 19581291]
- YTA7 acts in positive regulation of invasive growth in response to glucose limitation [PMID 18202364]
- YTA7 acts in negative regulation of transcription by RNA polymerase II [PMID 18493054]
- YTA7 acts in positive regulation of transcription by RNA polymerase II [PMID 19683497]
Other statements:
- YTA7 (located in cytosol) [PMID 22932476]
- YTA7 (located in nucleus) [PMID 22932476]